A drug group

The drug group described above: Edicotinib
KEGG drug group DG03000

Members:
* D11378  Edicotinib (USAN)
* D11379  Edicotinib hydrochloride (USAN)
